Organism: Delftia acidovorans (strain DSM 14801 / SPH-1)

Sub-pathway: AMP from IMP
Step 1 of 2: Adenylosuccinate synthetase, gene purA (Daci_5009), UniProt A9BMU3, EC 6.3.4.4
  IMP + L-aspartate + GTP = N(6)-(1,2-dicarboxyethyl)-AMP + GDP + phosphate + 2 H(+) [RHEA:15753]
  Cofactors: Mg(2+)
  Location: Cytoplasm
  Evidence for the pathway: by sequence model

Pathway: AMP biosynthesis via de novo pathway (purine metabolism) in Delftia acidovorans (strain DSM 14801 / SPH-1).
